Reaction: Pyruvate + L-Serine <-> L-Alanine + 3-Hydroxypyruvate (SABIO-RK)
Pathways: Glycine, Serine and Threonine metabolism; Metabolic pathways
KEGG Reaction: R00585
MetaNetX Reaction: MNXR104504
Rhea Reaction: 22853
MetaCyc Reaction: SERINE--PYRUVATE-AMINOTRANSFERASE-RXN

Arabidopsis thaliana: serine---pyruvate transaminase (EC 2.6.1.51), AGT1 (Q56YA5). Source: Peroxisomal alanine : glyoxylate aminotransferase (AGT1) is a photorespiratory enzyme with multiple substrates in Arabidopsis thaliana (PMID 11309139).
  - Pyruvate + L-Serine => 3-Hydroxypyruvate + L-Alanine; cofactor Pyridoxal phosphate; recombinant; pH 7; concentration(Pyruvate) 0.005 M, concentration(L-Serine) 0.0001 to 0.2 M, Km(L-Serine) 0.00039 M, concentration(Pyridoxal phosphate) 0.0001 M
  - Pyruvate + L-Serine => 3-Hydroxypyruvate + L-Alanine; cofactor Pyridoxal phosphate; recombinant; pH 7; concentration(Pyruvate) 2.5e-05 to 0.01 M, Km(Pyruvate) 0.0016 M, concentration(Pyridoxal phosphate) 0.0001 M, concentration(L-Serine) 0.02 M
Canis familiaris: serine---pyruvate transaminase (EC 2.6.1.51). Source: Characteristics of hepatic serine-pyruvate aminotransferase in different mammalian species (PMID 851432).
  - Pyruvate + L-Serine => L-Alanine + 3-Hydroxypyruvate; tissue liver; pH 8.5, 37 °C; concentration(L-Serine) 0.04 M, Km(L-Serine) 0.008 M, Km(Pyruvate) 0.0017 M, specific enz. activity 0.0002167 mol s^-1 g^-1, concentration(Pyruvate) 0.01 M
  - 3-Hydroxypyruvate + L-Alanine => Pyruvate + L-Serine; tissue liver
Felis silvestris catus: serine---pyruvate transaminase (EC 2.6.1.51), AGXT (P41689). Source: Characteristics of hepatic serine-pyruvate aminotransferase in different mammalian species (PMID 851432).
  - L-Serine + Pyruvate => L-Alanine + 3-Hydroxypyruvate; tissue liver; pH 8.5, 37 °C; Km(Pyruvate) 0.0016 M, concentration(L-Serine) 0.04 M, specific enz. activity 0.0002333 mol s^-1 g^-1, Km(L-Serine) 0.01 M, concentration(Pyruvate) 0.01 M
  - 3-Hydroxypyruvate + L-Alanine => Pyruvate + L-Serine; tissue liver
Mus musculus: serine---pyruvate transaminase (EC 2.6.1.51), Agxt (O35423). Source: Characteristics of hepatic serine-pyruvate aminotransferase in different mammalian species (PMID 851432).
  - L-Serine + Pyruvate => 3-Hydroxypyruvate + L-Alanine; tissue liver; pH 8.5, 37 °C; Km(Pyruvate) 0.0012 M, concentration(L-Serine) 0.04 M, concentration(Pyruvate) 0.01 M, specific enz. activity 5.972e-05 mol s^-1 g^-1, Km(L-Serine) 0.018 M
  - 3-Hydroxypyruvate + L-Alanine => Pyruvate + L-Serine; tissue liver; concentration(L-Alanine) 0.04 M, concentration(3-Hydroxypyruvate) 0.01 M, specific enz. activity 3.722e-05 mol s^-1 g^-1
Rattus norvegicus: serine---pyruvate transaminase (EC 2.6.1.51).
  - Pyruvate + L-Serine => L-Alanine + 3-Hydroxypyruvate; rate law Michaelis-Menten; recombinant; pH 8, 30 °C; concentration(Pyridoxal phosphate) 5e-05 M, concentration(L-Serine) 0.125 M, Vmax 2.983e-05 katal g^-1, Km(Pyruvate) 0.001 M
  - L-Serine + Pyruvate => L-Alanine + 3-Hydroxypyruvate; rate law Michaelis-Menten; pH 8, 30 °C; Km(Pyruvate) 0.001 M, Vmax 3.333e-05 to 3.667e-05 katal g^-1, concentration(Pyridoxal phosphate) 5e-05 M, concentration(L-Serine) 0.125 M
Rattus norvegicus: serine---pyruvate transaminase (EC 2.6.1.51), Agxt (P09139). Source: Characteristics of hepatic serine-pyruvate aminotransferase in different mammalian species (PMID 851432).
  - Pyruvate + L-Serine => 3-Hydroxypyruvate + L-Alanine; tissue liver; pH 8.5, 37 °C; Km(L-Serine) 0.016 M, concentration(L-Serine) 0.04 M, specific enz. activity 6.806e-05 mol s^-1 g^-1, concentration(Pyruvate) 0.01 M, Km(Pyruvate) 0.001 M
  - 3-Hydroxypyruvate + L-Alanine => Pyruvate + L-Serine; tissue liver; concentration(L-Alanine) 0.04 M, specific enz. activity 3.361e-05 mol s^-1 g^-1, concentration(3-Hydroxypyruvate) 0.01 M